Reaction: succinate semialdehyde (MNXM172) + NADP(+) (MNXM5) + H2O (WATER) = 2 H(+) (MNXM1) + succinate (MNXM25) + NADPH (MNXM738702)
Mass and charge balanced.
Compounds:
- succinate semialdehyde (MNXM172; chebi:57706), C4H5O3, charge -1, SMILES O=CCCC(=O)[O-]
- NADP(+) (MNXM5; chebi:58349), C21H25N7O17P3, charge -3, SMILES NC(=O)C1=CC=C[N+]([C@@H]2O[C@H](COP(=O)([O-])OP(=O)([O-])OC[C@H]3O[C@@H](N4C=NC5=C4N=CN=C5N)[C@H](OP(=O)([O-])[O-])[C@@H]3O)[C@@H](O)[C@H]2O)=C1
- H2O (WATER; mnx:WATER), H2O, charge 0, SMILES [H]O[H]
- H(+) (MNXM1; mnx:PROTON), H, charge 1, SMILES [H+]
- succinate (MNXM25; chebi:30031), C4H4O4, charge -2, SMILES O=C([O-])CCC(=O)[O-]
- NADPH (MNXM738702; chebi:57783), C21H26N7O17P3, charge -4, SMILES NC(=O)C1=CN([C@@H]2O[C@H](COP(=O)([O-])OP(=O)([O-])OC[C@H]3O[C@@H](N4C=NC5=C4N=CN=C5N)[C@H](OP(=O)([O-])[O-])[C@@H]3O)[C@@H](O)[C@H]2O)C=CC1

The same reaction in each source database:
- BiGG: 2 H+ + Nicotinamide adenine dinucleotide phosphate - reduced + Succinate = H2O H2O + Nicotinamide adenine dinucleotide phosphate + Succinic semialdehyde
- KEGG: Succinate semialdehyde + NADP+ + H2O <=> Succinate + NADPH + H+
- MetaCyc: succinate semialdehyde + NADP+ + H2O => succinate + NADPH + 2 H+
- Rhea: succinate semialdehyde + NADP(+) + H2O = succinate + NADPH + 2 H(+)
- SABIO-RK: H2O + NADP+ + Succinate semialdehyde = H+ + NADPH + Succinate
- ModelSEED: H2O + NADP + 4-Oxobutanoate = NADPH + Succinate + 2 H+
- VMH: Water + Nicotinamide adenine dinucleotide phosphate + Succinic semialdehyde => Nicotinamide adenine dinucleotide phosphate - reduced + 2 h + Succinate
- VMH: Water + Nicotinamide adenine dinucleotide phosphate + Succinic semialdehyde => 2 h + Nicotinamide adenine dinucleotide phosphate - reduced + Succinate

Names: Succinate-semialdehyde dehydrogenase (NADP); Succinate-semialdehyde:NADP+ oxidoreductase Glutamate metabolism / Tyrosine metabolism / Butanoate metabolism; succinate-semialdehyde:NADP+ oxidoreductase; Succinate-semialdehyde:NADP+ oxidoreductase; GabD; NADP-dependent succinate-semialdehyde dehydrogenase; R00714; Succinate-semialdehyde dehydrogenase (NAD(P)+); Succinate-semialdehyde dehydrogenase [NADP+]; succinate semialdehyde:NADP+ oxidoreductase; succinate-semialdehyde dehydrogenase (NADP); succinate-semialdehyde dehydrogenase (NADP) reversible; succinate-semialdehyde dehydrogenase (NADP+); succinate-semialdehyde dehydrogenase (nad(p)+); succinic semialdehyde dehydrogenase (NADP+); succinyl semialdehyde dehydrogenase (NADP+); SUCCSEMIALDDEHYDROG-RXN.m; rxn1550_p; aldose reductase; succinate-semialdehyde dehydrogenase [NAD(P)(+)]; 2,5-dioxovalerate dehydrogenase; succinate-semialdehyde dehydrogenase (NADP(+))
EC numbers: 1.1.1.21 (aldose reductase); 1.2.1.16 (succinate-semialdehyde dehydrogenase [NAD(P)(+)]); 1.2.1.26 (2,5-dioxovalerate dehydrogenase); 1.2.1.79 (succinate-semialdehyde dehydrogenase (NADP(+)))
Source identifiers: BiGG SSALy, BiGG r0179, KEGG R00714, MetaCyc SUCCSEMIALDDEHYDROG-RXN, Rhea 13213, SABIO-RK 1086, ModelSEED rxn00509, ModelSEED rxn29002, ModelSEED rxn32195, VMH SSALyr, VMH r0179
MetaNetX MNXR104541
